Ortholog: alkyl sulfatase
KEGG ortholog K22303
Symbol: atsK
EC: 1.14.11.77

[Functional classification]
  KEGG Orthology (KO) > Not Included in Pathway or Brite > Unclassified: metabolism > Enzymes with EC numbers
  Enzymes > 1. Oxidoreductases > 1.14  Acting on paired donors, with incorporation or reduction of molecular oxygen > 1.14.11  With 2-oxoglutarate as one donor, and incorporation of one atom of oxygen into each donor > 1.14.11.77  alkyl sulfatase

[Genes in model organisms]
  Mycobacterium tuberculosis H37Rv: Rv3406
  Pseudomonas aeruginosa PAO1: PA0193

[Cross-references]
  COG: COG2175

[References]
  Kahnert A and Kertesz MA. Characterization of a sulfur-regulated oxygenative alkylsulfatase from Pseudomonas putida S-313. J Biol Chem 275:31661-7 (2000) doi:10.1074/jbc.M005820200
  Sogi KM et al. Mycobacterium tuberculosis Rv3406 is a type II alkyl sulfatase capable of sulfate scavenging. PLoS One 8:e65080 (2013) doi:10.1371/journal.pone.0065080
